A compound

Properties
* Formula: C7H6O
* Exact mass: 106.0419
* Mol weight: 106.12

Reactions
* Benzoin <=> 2 this compound (R00027, EC 4.1.2.38)
* this compound + NAD+ + H2O <=> Benzoate + NADH + H+ (R01419, EC 1.2.1.28)
* this compound + NADP+ + H2O <=> Benzoate + NADPH + H+ (R01420, EC 1.2.1.7)
* Benzyl alcohol + NAD+ <=> this compound + NADH + H+ (R01763, EC 1.1.1.90)
* alpha-Oxo-benzeneacetic acid <=> this compound + CO2 (R01764, EC 4.1.1.7)
* L-threo-3-Phenylserine <=> Glycine + this compound (R01766, EC 4.1.2.26)
* Mandelonitrile <=> Hydrogen cyanide + this compound (R01767, EC 4.1.2.10)

Pathways
* Toluene degradation (map00623)
* Aminobenzoate degradation (map00627)
* Metabolic pathways (map01100)
* Microbial metabolism in diverse environments (map01120)
* Degradation of aromatic compounds (map01220)

Modules
* Toluene degradation, toluene => benzoate (M00538)

Name of this compound: Benzaldehyde
KEGG compound C00261
Also called: Benzoic aldehyde

Comment
* Same as: D02314

Cross-references
* CAS: 100-52-7
* PubChem: 3559
* ChEBI: 17169
* KNApSAcK: C00034452
* PDB-CCD: HBX[PDBj]
* NIKKAJI: J4.010J
